Organism: Verminephrobacter eiseniae EF01-2
Source: RegPrecise 3
Regulator type: Transcription factor
Regulation mode: repressor
Size: 1 genes in 1 operons
Method: comparative genomics reconstruction; positions are relative to the first gene's start codon

Regulated operons:
Operon vanA
  Sites: TGTGTACA at -82 (score 4.1); TGTATCCA at 1 (score 4.1)
  vanA (Veis_1485): Vanillate O-demethylase oxygenase subunit (EC 1.14.13.82)

Regulon: VanR regulon
Biological process: Vanillate utilization
Effector: Vanillate
Regulator family: GntR/Others
Regulator locus tag: Veis_1372
Regulog: VanR - Comamonadaceae
